Organism: Homo sapiens

Regulation collected from pathway and interaction resources:
- SOHLH1 (Spermatogenesis- and oogenesis-specific basic helix-loop-helix-containing protein 1) induces transcription of [this gene product] [SIGNOR; PMID 16690745]

Intercellular roles and location: cell surface, ecm, plasma membrane, plasma membrane transmembrane, secreted, transmembrane, transmembrane predicted

Target: ZP1
Identifier: P60852
Protein name: Zona pellucida sperm-binding protein 1